A glycan

Properties
* Mass: 697.6 (Ser/Thr)
* Composition: (GalNAc)1 (GlcNAc)1 (Neu5Ac)1 (Ser/Thr)1

Classification
* Glycan epitopes [br08111.html]

The glycan described above: Sialyl core 3
KEGG glycan G13348
Also called: (GalNAc)1 (GlcNAc)1 (Neu5Ac)1 (Ser/Thr)1

References
* Kurosaka A et al. Structures of the major oligosaccharides from a human rectal adenocarcinoma  glycoprotein. J Biol Chem 258:11594-8 (1983) PMID:6619131
